3-(3-amino-1,2,4-oxadiazol-5-yl)-5-chloro-2,6-pyrazinediamine
Canis lupus familiaris, Comparative Toxicogenomics Database, MeSH C025936

Effects on cell and tissue processes:
- 3-(3-amino-1,2,4-oxadiazol-5-yl)-5-chloro-2,6-pyrazinediamine results in increased positive regulation of urine volume, in Urinary Tract (PMID 7392036)
